Reaction: pyridoxal (MNXM311) [side 1] = pyridoxal (MNXM311) [side 2]
Mass and charge balanced. Transport between compartments.
Compounds:
- pyridoxal (MNXM311; chebi:17310), C8H9NO3, charge 0, SMILES CC1=C(O)C(C=O)=C(CO)C=N1

The same reaction in each source database:
- BiGG: Pyridoxal [model boundary] = Pyridoxal [extracellular]
- BiGG: Pyridoxal [periplasm] = Pyridoxal [extracellular]
- BiGG: Pyridoxal [cytosol] = Pyridoxal [periplasm]
- BiGG: Pyridoxal [cytosol] = Pyridoxal [extracellular]
- BiGG: Pyridoxal [model boundary] = Pyridoxal [cytosol]
- MetaCyc: pyridoxal [outside] => pyridoxal [inside]
- Rhea: pyridoxal(in) = pyridoxal(out)
- SABIO-RK: Pyridoxal [inside] <=> Pyridoxal [outside]
- ModelSEED: Pyridoxal [outside] = Pyridoxal [inside]
- VMH: Pyridoxal [extracellular] => Pyridoxal [periplasm]
- VMH: Pyridoxal [extracellular] => Pyridoxal [cytosol]
- VMH: Pyridoxal [periplasm] => Pyridoxal [cytosol]

Names: Pyridoxal exchange; Pyridoxal transport via diffusion (extracellular); Pyridoxal import; Pyridoxal transport via diffusion; Sink pydx; Pyridoxal transport; PYDXt; TRANS-RXN0-214.cp

Source identifiers: BiGG EX_pydx_e, BiGG PYDXtex, BiGG PYDXtpp, BiGG PYDXtr, BiGG SK_pydx_c, MetaCyc TRANS-RXN0-214, Rhea 28462, SABIO-RK 15016, ModelSEED rxn12666, ModelSEED rxn29117, VMH PYDXtex, VMH PYDXtr, VMH PYDXtrpp
MetaNetX MNXR103370
